ANKRD18CP (Homo sapiens): relations recorded in Comparative Toxicogenomics Database

ANKRD18CP is affected by benzo[a]pyrene [PMID 30157460].